Organism: Homo sapiens

Regulation collected from pathway and interaction resources:
1. FOXP3 (Forkhead box protein P3) regulates transcription of [this gene product] [HTRIdb; PMID 20554955]
2. Binding partners, no direction known: FKTN [HINT, IntAct; PMID 29477842, 33961781]; POMGNT1 [HINT, HuRI, IntAct; PMID 33961781, 32296183]

Intercellular roles and location: intracellular, transmembrane

Target: RXYLT1
Identifier: Q9Y2B1
Protein name: Ribitol-5-phosphate xylosyltransferase 1